CCND3-CDK6 complex
Homo sapiens, CORUM

Endogenous D-type cyclins, acting with cdk4/6, are able to phosphorylate pRb only partially, a process that is likely to be completed by cyclin E-cdk2 complexes.

Functions: mitotic cell cycle; nucleus; protein phosphorylation; cyclin D3-CDK6 complex
Cell line: SaOS-2 cells; U2-OS cells
Purification: coimmunoprecipitation; far western blotting; fluorescence microscopy
Reference: PMID 9447971

Subunits (2):
- CCND3 (cyclin D3): G1/S-specific cyclin-D3
- CDK6 (cyclin dependent kinase 6): Cyclin-dependent kinase 6
